Compound: 9-Fluoro-11beta-hydroxy-16alpha-methylandrosta-1,4-diene-3,17-dione
KEGG compound C15147

Properties
- Formula: C20H25FO3
- Exact mass: 332.1788
- Mol weight: 332.4091

Cross-references
- PubChem: 17396144
- ChEBI: 79665
- NIKKAJI: J543.193J
